Relations of Homo sapiens urea in Recon X, through Pathway Commons
Pathway Commons derived these pairs by rule from the database's reactions. Any PMIDs belong to those reactions, and may not test the pair.

urea is produced from 7,9-dihydro-1H-purine-2,6,8(3H)-trione [PMID 10600166]; L-argininium(1+) [PMID 1008818, 7649538, 8898077, 9144563, 9686347, 12859189 and 1 more]; agmatinium(2+) [PMID 11804860, 11914032, 15028567, 15465778]; hydrogen peroxide [PMID 10600166].
urea is used to produce 7,9-dihydro-1H-purine-2,6,8(3H)-trione [PMID 10600166]; hydrogen peroxide [PMID 10600166].
urea reacts with alloxan [PMID 10600166].